carboxyphosphamide:NADP+ oxidoreductase
KEGG reaction R08283

Equation
Aldophosphamide + NADP+ + H2O <=> Carboxyphosphamide + NADPH + H+

Compounds
* H2O (C00001, H2O)
* NADPH (C00005, C21H30N7O17P3)
* NADP+ (C00006, C21H29N7O17P3)
* H+ (C00080, H)
* Aldophosphamide (C07645, C7H15Cl2N2O3P)
* Carboxyphosphamide (C07646, C7H15Cl2N2O4P)

Substrate-product pairs
* NADPH / NADP+ (RC00001)
* Aldophosphamide / Carboxyphosphamide (RC00080)

Pathways
* Drug metabolism - cytochrome P450 (map00982)

Enzymes
* aldehyde dehydrogenase [NAD(P)+] (EC 1.2.1.5)

Orthologs
* aldehyde dehydrogenase (NAD(P)+) (ALDH3, K00129): human ALDH3A1, ALDH1A3, ALDH3B1, ALDH3B2

Comment
* NAD+ (see R08282)
